# cytokine inducible SH2-containing protein
KEGG ortholog K04701
Symbol: CISH

Pathways
  JAK-STAT signaling pathway (map04630)
  map04900 (map04900)
  Prolactin signaling pathway (map04917)

Diseases
  Tuberculosis (H00342)
  Malaria (H00361)

Functional classification
  KEGG Orthology (KO) > Brite Hierarchies > Protein families: genetic information processing > Ubiquitin system
  Ubiquitin system > Ubiquitin ligases (E3) > Multi subunit type E3 > Cul5 complex > Target recognizing subunit

Genes in model organisms
  Homo sapiens (human): CISH
  Mus musculus (house mouse): Cish
  Rattus norvegicus (rat): Cish
  Danio rerio (zebrafish): cishb, cisha

References
  Kile BT et al. The SOCS box: a tale of destruction and degradation. Trends Biochem Sci 27:235-41 (2002) doi:10.1016/S0968-0004(02)02085-6
